COL3A1 (collagen, type III, alpha 1)
Signalling relations curated in SPIKE. Organism: Homo sapiens.

Upstream: MIR29C inhibits (-) COL3A1 [Sengupta 2008, PMID 18390668]
Upstream: MIR29A inhibits (-) COL3A1. Luciferase activity assay [Maurer 2010, PMID 20201077]
Interacts with: FGF7 (IP) [PMID 16189514]; SPARC (IP) [PMID 16189514]